GP1BB: pathway-derived functional interactions
Reactome functional interaction network. Organism: Homo sapiens.

GP1BB acts on [catalysis] F9.
GP1BB is acted on by [catalysis] F12.
GP1BB is acted on by [expression control] SRF, TAL1.
GP1BB is functionally linked, without direction, to [catalysis, inhibition, same complex, shared input] F2.
GP1BB is functionally linked, without direction, to [same complex, shared input] F11, FLNA, PIK3R1, YWHAZ.
GP1BB is functionally linked, without direction, to [same complex] GP1BA, GP5, GP9.
GP1BB is functionally linked, without direction, to [shared input] SRC.
GP1BB is inhibited by (-) [inhibition, same complex, shared input] VWF.
GP1BB is inhibited by (-) [inhibition] PROC, SERPINA5, SERPINC1, SERPIND1, SERPINE2.